Curated chemical-gene interactions, Comparative Toxicogenomics Database
Organism: Rodentia

Effects on cell and tissue processes:
- [the compound co-treated with Calcium] results in increased protein kinase C activity, in Brain (PMID 2706741)

Compound: Endosulfan (MeSH D004726)
